LacR regulon
Staphylococcus aureus subsp. aureus N315, RegPrecise 3

Biological process: Lactose utilization
Effector: Galactose-6-phosphate
Regulator family: DeoR
Regulator locus tag: SA1998
Regulog: LacR - Staphylococcaceae
Regulator type: Transcription factor
Regulation mode: repressor
Size: 7 genes in 1 operons
Method: comparative genomics reconstruction; positions are relative to the first gene's start codon

Regulated operons:
- lacA-lacB-lacC-lacD-lacF-lacE-lacG. Site: TGTTTGTTTATGTTT at -130 (score 3.7). Genes: lacA (SA1997): galactose-6-phosphate isomerase LacA subunit; lacB (SA1996): galactose-6-phosphate isomerase LacB subunit; lacC (SA1995): tagatose-6-phosphate kinase; lacD (SA1994): tagatose 1,6-diphosphate aldolase; lacF (SA1993): PTS system, lactose-specific IIA component; lacE (SA1992): PTS system, lactose-specific IIBC component; lacG (SA1991): 6-phospho-beta-galactosidase.
